Glycan: (Gal)2 (GalNAc)1 (GlcNAc)5 (LFuc)1 (Man)3 (Neu5Ac)3
KEGG glycan G04579

Properties:
- Mass: 3067.8
- Composition: (Gal)2 (GalNAc)1 (GlcNAc)5 (LFuc)1 (Man)3 (Neu5Ac)3

Cross-references:
- CCSD
- GlyTouCan: G93839ET
- JCGGDB: JCGG-STR011053
